(3beta)-hydroxy-cholest-5-en-26-al (cpd41253) in ModelSEED biochemistry

formula C27H44O2, charge 0; SMILES CC(C=O)CCC[C@@H](C)[C@H]1CC[C@H]2[C@@H]3CC=C4C[C@@H](O)CC[C@]4(C)[C@H]3CC[C@]12C; InChIKey JUGXQEJPWDYOJV-CCDZVGGQSA-N

Synonyms: (3beta)-hydroxycholest-5-en-26-al

ChEBI 84145

Formed in:
- O2 + 2 H+ + 26-Hydroxycholesterol + 2 reduced [2Fe-2S]-[ferredoxin] <=> 2 H2O + (3beta)-hydroxy-cholest-5-en-26-al + 2 oxidized [2Fe-2S]-[ferredoxin] (rxn51806)
Consumed in:
- NADPH + O2 + (3beta)-hydroxy-cholest-5-en-26-al => H2O + NADP + 3beta-Hydroxy-5-cholestenoate (rxn51807)